Mutation-inactivated AXIN to Wnt signaling pathway
KEGG network element N00242, Homo sapiens
Type: Variant

[Definition]
(GSK3B+APC) // AXIN* // CTNNB1 -> TCF/LEF => (MYC,CCND1)

[Steps]
1. (GSK3B+APC) has lost its interaction with AXIN* (AXIN1*).
2. AXIN* has lost its interaction with CTNNB1.
3. CTNNB1 activates TCF/LEF (TCF7, TCF7L1, TCF7L2, LEF1).
4. TCF/LEF induces expression of (MYC,CCND1).

[Variants]
- 8312v1 (AXIN*)  AXIN1 mutation

[Genes]
- GSK3B; glycogen synthase kinase 3 beta (GeneID 2932)
- APC; APC, WNT signaling pathway regulator (GeneID 324)
- AXIN1; axin 1 (GeneID 8312)
- CTNNB1; catenin beta 1 (GeneID 1499)
- TCF7; transcription factor 7 (GeneID 6932)
- TCF7L1; transcription factor 7 like 1 (GeneID 83439)
- TCF7L2; transcription factor 7 like 2 (GeneID 6934)
- LEF1; lymphoid enhancer binding factor 1 (GeneID 51176)
- MYC; MYC proto-oncogene, bHLH transcription factor (GeneID 4609)
- CCND1; cyclin D1 (GeneID 595)

[Network maps]
- Hepatocellular carcinoma (nt06263)
- WNT signaling (cancer) (nt06215)

[Pathways]
- Hepatocellular carcinoma (hsa05225)

[Diseases]
- Hepatocellular carcinoma (H00048)

[References]
- Polakis P. Wnt signaling in cancer. Cold Spring Harb Perspect Biol 4:a008052 (2012) doi:10.1101/cshperspect.a008052
- Salahshor S and Woodgett JR. The links between axin and carcinogenesis. J Clin Pathol 58:225-36 (2005) doi:10.1136/jcp.2003.009506
- Taniguchi K et al. Mutational spectrum of beta-catenin, AXIN1, and AXIN2 in hepatocellular carcinomas and hepatoblastomas. Oncogene 21:4863-71 (2002) doi:10.1038/sj.onc.1205591
- Mazzoni SM and Fearon ER. AXIN1 and AXIN2 variants in gastrointestinal cancers. Cancer Lett 355:1-8 (2014) doi:10.1016/j.canlet.2014.09.018
- Kumar M et al. Molecular carcinogenesis of hepatocellular carcinoma and intrahepatic cholangiocarcinoma: one step closer to personalized medicine? Cell Biosci 1:5 (2011) doi:10.1186/2045-3701-1-5
- Villanueva A et al. Genomics and signaling pathways in hepatocellular carcinoma. Semin Liver Dis 27:55-76 (2007) doi:10.1055/s-2006-960171
